# UDP-N-acetylglucosamine--peptide N-acetylglucosaminyltransferase 110 kDa subunit (gene OGT, UniProt O15294, HMDBP01707, locus Xq13); also called O-GlcNAc transferase subunit p110, O-linked N-acetylglucosamine transferase 110 kDa subunit, OGT

Organism: Homo sapiens
Type: enzyme
EC: 2.4.1.255
Location: Cytoplasm; Nucleus (Potential)
General function: Involved in binding
Specific function: Catalyzes the transfer of a single N-acetylglucosamine from UDP-GlcNAc to a serine or threonine residue in cytoplasmic and nuclear proteins resulting in their modification with a beta-linked N-acetylglucosamine (O-GlcNAc). Glycosylates a large and diverse number of proteins including histone H2B, AKT1, PFKL, MLL5, MAPT/TAU and HCFC1. Can regulate their cellular processes via cross-talk between glycosylation and phosphorylation or by affecting proteolytic processing. Involved in insulin resistance in muscle and adipocyte cells via glycosylating insulin signaling components and inhibiting the 'Thr-308' phosphorylation of AKT1, enhancing IRS1 phosphorylation and attenuating insulin signaling. Involved in glycolysis regulation by mediating glycosylation of 6-phosphofructokinase PFKL, inhibiting its activity. Component of a THAP1/THAP3-HCFC1-OGT complex that is required for the regulation of the transcriptional activity of RRM1. As part of the NSL complex it may be involved in acetylation of nucleosomal histone H4 on several lysine residues. Isoform 2, the mitochondrial isoform (mOGT), is cytotoxic and triggers apoptosis in several cell types including INS1, an insulinoma cell line.
Domains: TPR_1 (PF00515)

## Reactions
Uridine diphosphate-N-acetylglucosamine + [protein]-L-serine = Uridine 5'-diphosphate + [protein]-3-O-(N-acetyl-D-glucosaminyl)-L-serine (experimental data)
Uridine diphosphate-N-acetylglucosamine + [protein]-L-threonine = Uridine 5'-diphosphate + [protein]-3-O-(N-acetyl-D-glucosaminyl)-L-threonine (experimental data)
UDP-N-acetyl-D-glucosamine + Protein serine = UDP+ (experimental data; R09304)

## Pathways
Other types of O-glycan biosynthesis (map00514); protein glycosylation

## Associated metabolites
Uridine 5'-diphosphate; Uridine diphosphate-N-acetylgalactosamine; Calcium; Manganese; Lactosamine; Uridine diphosphate-N-acetylglucosamine

## Gene Ontology
Biological process: positive regulation of histone H3-K4 methylation; response to nutrient; cellular response to retinoic acid; apoptotic process; induction of apoptosis; protein homotrimerization; response to insulin stimulus; phosphatidylinositol-mediated signaling; protein O-linked glycosylation; positive regulation of proteolysis; regulation of glycolysis; histone H4-K5 acetylation; histone H4-K8 acetylation; histone H4-K16 acetylation; positive regulation of granulocyte differentiation; regulation of insulin receptor signaling pathway; regulation of Rac protein signal transduction
Cellular component: cytosol; mitochondrion; plasma membrane; MLL5-L complex; histone acetyltransferase complex; centrosome
Function: binding
Molecular function: monosaccharide binding; phosphatidylinositol-3,4,5-trisphosphate binding; enzyme activator activity; peptide binding; protein N-acetylglucosaminyltransferase activity

## References
PMID 15489334, PMID 18669648, PMID 19413330, PMID 17974005, PMID 19377461, PMID 9083068, PMID 11773972, PMID 12670868